A compound

## Properties
Formula: C20H30O
Exact mass: 286.2297
Mol weight: 286.45

## Reactions
Neoabietinol <=> this compound (R06356, EC 1.14.13.-)
this compound <=> Neoabietic acid (R06359)

## Pathways
Diterpenoid biosynthesis (map00904)
Biosynthesis of secondary metabolites (map01110)

## Classification
Lipids > PR  Prenol lipids > PR01 Isoprenoids > PR0104 C20 isoprenoids (diterpenes) > PR010405 Abietane diterpenoids

Name of this compound: Neoabietal
KEGG compound C11885
Also called: Neoabietinal

## Cross-references
CAS: 19898-57-8
PubChem: 14047
ChEBI: 29652
J-GLOBAL: J428.790H
